Organism: Homo sapiens
Location: Cell membrane; Lipid-anchor; Cytoplasm; cytoskeleton
General function: Involved in protein binding
Specific function: Probably involved in the organization of the actin cytoskeleton by acting downstream of CDC42, inducing actin filament assembly. Alters CDC42-induced cell shape changes. In activated T-cells, may play a role in CDC42-mediated F-actin accumulation at the immunological synapse. May play a role in early contractile events in phagocytosis in macrophages
Domains: PBD (PF00786)

## Associated metabolites
Guanosine triphosphate

## References
PMID 14702039, PMID 15489334, PMID 10816584, PMID 15840583, PMID 17045588, PMID 17030554

Protein: CDC42 small effector protein 2 (gene CDC42SE2, UniProt Q9NRR3, HMDBP08325, locus 5q31.1); also called Small effector of CDC42 protein 2